NadQ regulon
Agrobacterium tumefaciens str. C58 (Cereon), RegPrecise 3

Biological process: NAD biosynthesis
Regulator family: NadQ
Regulator locus tag: Atu4099
Regulog: NadQ - Rhizobiales
Regulator type: Transcription factor
Regulation mode: repressor
Size: 3 genes in 1 operons
Method: comparative genomics reconstruction; positions are relative to the first gene's start codon

Regulated operons:
Operon nadA-nadB-nadC
  Site: ATATGCTCACAATGAGAATAT at -2 (score 5.9)
  nadA (Atu4098): Quinolinate synthetase (EC 4.1.99.-)
  nadB (Atu4097): L-aspartate oxidase (EC 1.4.3.16)
  nadC (Atu4096): Quinolinate phosphoribosyltransferase [decarboxylating] (EC 2.4.2.19)
